(S,S)-butane-2,3-diol:NAD+ oxidoreductase
KEGG reaction R03707

Equation:
(S,S)-Butane-2,3-diol + NAD+ <=> (S)-Acetoin + NADH + H+

Compounds:
- NAD+ (C00003, C21H28N7O14P2)
- NADH (C00004, C21H29N7O14P2)
- H+ (C00080, H)
- (S)-Acetoin (C01769, C4H8O2)
- (S,S)-Butane-2,3-diol (C03046, C4H10O2)

Substrate-product pairs:
- NAD+ / NADH (RC00001)
- (S)-Acetoin / (S,S)-Butane-2,3-diol (RC00525)

Pathways:
- Butanoate metabolism (map00650)
- Biosynthesis of secondary metabolites (map01110)

Enzymes:
- (S,S)-butanediol dehydrogenase (EC 1.1.1.76)

Orthologs:
- meso-butanediol dehydrogenase / (S,S)-butanediol dehydrogenase / diacetyl reductase (butA, budC, K03366)
- meso-butanediol dehydrogenase / (S,S)-butanediol dehydrogenase / diacetyl reductase (budC, K18009)

Cross-references:
- RHEA: 12187
